A human gene variant entry

Variations
  mutations; OmimVar: 607574

Networks
  Sphingolipid degradation (nt06014)
  Lysosome (nt06551)

Diseases
  Metachromatic leukodystrophy (H00127)

This variant is ARSA deficiency.
KEGG variant 410v1, Homo sapiens
Type: Loss of function
Gene: ARSA  arylsulfatase A isoform a precursor

References
  Gieselmann V et al. Arylsulfatase A pseudodeficiency: loss of a polyadenylylation signal and N-glycosylation site. Proc Natl Acad Sci U S A 86:9436-40 (1989) PMID:2574462
